Causal activity model. Organism: Homo sapiens.

1. hormone activity, enabled by NPPC [PMID 1660465]
   occurs in: extracellular region [PMID 1660465]
   part of: receptor guanylyl cyclase signaling pathway [PMID 1672777]
   directly positively regulates (+) step 2 (NPR2 guanylate cyclase activity) [PMID 1660465]

2. guanylate cyclase activity, enabled by NPR2 [PMID 1672777]
   GTP(4-) => 3',5'-cyclic GMP(1-) [PMID 1672777]
   occurs in: plasma membrane [PMID 24001744]
   part of: cGMP biosynthetic process (part of bone growth) [PMID 1672777]

3. cGMP-dependent protein kinase activity, enabled by PRKG1 [PMID 21402151]
   occurs in: cytoplasm [PMID 21402151]
   part of: bone growth [GO_REF:0000024]
   small-molecule activator (+): 3',5'-cyclic GMP(1-)

Gene products: NPPC, NPR2, PRKG1

Model: NPPC activation of NPR2 receptor regulating bone growth (Human)